Organism: Mycobacterium tuberculosis H37Rv
Source: CoryneRegNet 7

Activated targets (1):
- espE (Rv3864), ESX-1 secretion-associated protein EspE: site TTTCAACACCGGT, experimental (Minch et al. 2015), PMID 25581030

Regulon: Rv1167c regulon
Regulator gene: transcriptional regulator
